# ykkC-yxkD regulon

Organism: Burkholderia phymatum STM815
Source: RegPrecise 3
Regulator type: RNA regulatory element
Size: 7 genes in 1 operons
Method: comparative genomics reconstruction; positions are relative to the first gene's start codon

Regulated operons:
Operon uctB-uctP-uctA-amt1-amt2-ucaA-ucaB
  Element: AAATGGACGACTAGG... at -126 (score 77.3)
  uctB (Bphy_3974): Urea carboxylase-related ABC transporter, periplasmic ligand binding protein
  uctP (Bphy_3975): Urea carboxylase-related ABC transporter, inner membrane subunit
  uctA (Bphy_3976): Urea carboxylase-related ABC transporter, ATPase protein
  amt1 (Bphy_3977): Urea carboxylase-related aminomethyltransferase (EC 2.1.2.10)
  amt2 (Bphy_3978): Urea carboxylase-related aminomethyltransferase (EC 2.1.2.10)
  ucaA (Bphy_3979): Urea carboxylase (EC 6.3.4.6) # [Carbamoyl-phosphate synthase large chain (EC 6.3.5.5), ATP binding domain/Biotin carboxylase (EC 6.3.4.14)/Allophanate hydrolase 2 subunit 2 (EC 3.5.1.54)/Allophanate hydrolase 2 subunit 1 (EC 3.5.1.54)/Biotin carboxyl ...
  ucaB (Bphy_3980): Allophanate hydrolase (EC 3.5.1.54)

Biological process: Multidrug resistance
Regulator family: RF00442
Regulog: ykkC-yxkD - Burkholderia
